Reaction: NADH (MNXM10) + 2-oxoglutarate (MNXM1368744) + H(+) (MNXM1) = 2-hydroxyglutarate (MNXM1101251) + NAD(+) (MNXM8)
Mass and charge balanced.
Compounds:
- NADH (MNXM10; chebi:57945), C21H27N7O14P2, charge -2, SMILES NC(=O)C1=CN([C@@H]2O[C@H](COP(=O)([O-])OP(=O)([O-])OC[C@H]3O[C@@H](N4C=NC5=C4N=CN=C5N)[C@H](O)[C@@H]3O)[C@@H](O)[C@H]2O)C=CC1
- 2-oxoglutarate (MNXM1368744; chebi:16810), C5H4O5, charge -2, SMILES O=C([O-])CCC(=O)C(=O)[O-]
- H(+) (MNXM1; mnx:PROTON), H, charge 1, SMILES [H+]
- 2-hydroxyglutarate (MNXM1101251; chebi:11596), C5H6O5, charge -2, SMILES O=C([O-])CCC(O)C(=O)[O-]
- NAD(+) (MNXM8; chebi:57540), C21H26N7O14P2, charge -1, SMILES NC(=O)C1=CC=C[N+]([C@@H]2O[C@H](COP(=O)([O-])OP(=O)([O-])OC[C@H]3O[C@@H](N4C=NC5=C4N=CN=C5N)[C@H](O)[C@@H]3O)[C@@H](O)[C@H]2O)=C1

The same reaction in each source database:
- BiGG: 2-Oxoglutarate + H+ + Nicotinamide adenine dinucleotide - reduced = Nicotinamide adenine dinucleotide + 2-Hydroxyglutarate
- KEGG: 2-Hydroxyglutarate + NAD+ <=> 2-Oxoglutarate + NADH + H+
- Rhea: 2-hydroxyglutarate + NAD(+) = 2-oxoglutarate + NADH + H(+)
- SABIO-RK: NADH + H+ + 2-Oxoglutarate = NAD+ + 2-Hydroxyglutarate
- ModelSEED: NAD + 2-Hydroxyglutarate = NADH + 2-Oxoglutarate + H+
- ModelSEED: NAD + 2-HYDROXYGLUTARIC_ACID = NADH + 2-Oxoglutarate + H+
- VMH: h + Nicotinamide adenine dinucleotide - reduced + 2-Oxoglutarate => Nicotinamide adenine dinucleotide + 2-hydroxyglutarate
- VMH: h + 2-Oxoglutarate + Nicotinamide adenine dinucleotide - reduced => Nicotinamide adenine dinucleotide + 2-Hydroxyglutarate

Names: Alpha ketoglutarate reductase; NAD dependent; R08198; RXN-8645.c; L-lactate dehydrogenase; D-2-hydroxyacid dehydrogenase (NADP(+)); phosphoglycerate dehydrogenase; L-2-hydroxyglutarate dehydrogenase
EC numbers: 1.1.1.27 (L-lactate dehydrogenase); 1.1.1.272 (D-2-hydroxyacid dehydrogenase (NADP(+))); 1.1.1.95 (phosphoglycerate dehydrogenase); 1.1.99.2 (L-2-hydroxyglutarate dehydrogenase)
Source identifiers: BiGG AKGR_m, KEGG R08198, Rhea 13449, SABIO-RK 9739, ModelSEED rxn11732, ModelSEED rxn25052, VMH 2HYDOGDH, VMH HMR_0719
MetaNetX MNXR111769
